EIF2S2 (eukaryotic translation initiation factor 2, subunit 2 beta, 38kDa)
Signalling relations curated in SPIKE. Organism: Homo sapiens.

- Member of: eIF2 subunit complex (complex)
- Upstream: CASP3 inhibits (-) EIF2S2 by proteolytic processing [Bushell 2000, PMID 10672017]
- Upstream: CK2 regulates (effect not stated) EIF2S2 by phosphorylation [Kimball 1999, PMID 10216940]
- Upstream: NRF1 activates (+) EIF2S2 by transcription regulation [Piantadosi 2006, PMID 16230352]
- Downstream: EIF2S2 activates (+) protein translation [Preiss 2003, PMID 14635255]
- Interacts with: H2AX (IP) [PMID 20000738]; CRMP1 (IP) [PMID 16169070]; PLEKHM1 (IP) [PMID 16169070]; ZBTB16 (IP) [PMID 16169070]; CEP126 (Y2H) [PMID 16169070, 17145710]; EIF2A [PMID 16288713]; APLP1 (IP) [PMID 16169070]; EIF2S3 [PMID 16288713]; EIF4G2 (IP) [PMID 16932749]; EIF5 (IP) [PMID 16189514]; CCDC90B (Y2H) [PMID 16169070]; TLE1 (IP) [PMID 16169070]; TP53 (IP) [PMID 16169070, 16713569]; CSNK2B (IP) [PMID 16713569]; UNC119 (IP) [PMID 16169070]; NCK1 (IP) [PMID 16189514]; EIF2B4 (IP) [PMID 16189514]